slc4a1b (ZFIN:ZDB-GENE-110215-2)
Organism: Danio rerio
Type: Gene Ontology causal activity model

Annotated activities:
- slc4a1b has bicarbonate transmembrane transporter activity [mutant phenotype: PMID 23071446]
- slc4a1b acts causally upstream of or within calcium ion import [mutant phenotype: PMID 25679789]
- slc4a1b has transmembrane transporter activity [mutant phenotype: PMID 23071446]